Poxvirus-OPG058 inhibition of host NF-kappa-B via CBP (Human-Poxvirus)
GO-CAM causal activity model. Organism: Homo sapiens, Vaccinia virus WR.

Activities in causal order:
1. protein sequestering activity, enabled by OPG058 [PMID 34949827]
   input: CREBBP [PMID 34949827]
   occurs in: host cell nucleus [PMID 34949827]
   part of: symbiont-mediated suppression of host NF-kappaB cascade [PMID 34949827]
   directly negatively regulates (-) step 2 (CREBBP histone acetyltransferase activity) [PMID 34949827]

2. histone acetyltransferase activity, enabled by CREBBP [PMID 11742995]
   input: RELA [PMID 16135789]
   occurs in: nucleus [PMID 12929931]
   part of: canonical NF-kappaB signal transduction [PMID 16135789]
   directly positively regulates (+) step 4 (RELA DNA-binding transcription factor activity) [PMID 11742995]

3. protein sequestering activity, enabled by NFKBIA [PMID 1493333]
   input: RELA [PMID 1493333]
   occurs in: cytoplasm [PMID 3140380]
   part of: negative regulation of canonical NF-kappaB signal transduction [PMID 1493333]
   directly negatively regulates (-) step 4 (RELA DNA-binding transcription factor activity) [PMID 1493333]

4. DNA-binding transcription factor activity, enabled by RELA [PMID 12048232]
   input: CXCL10 [PMID 34949827]; CCL2 [PMID 34949827]
   occurs in: chromatin [PMID 21343296]
   part of: canonical NF-kappaB signal transduction [PMID 12048232]

Gene products: CCL2, CREBBP, CXCL10, NFKBIA, OPG058, RELA